A compound

[Properties]
Formula: C17H19NO3
Exact mass: 285.1365
Mol weight: 285.34

[Classification]
Phytochemical compounds > Alkaloids > Alkaloids derived from tyrosine > Isoquinoline alkaloids

The compound described above: Narwedine
KEGG compound C08534
Also called: (-)-Narwedine; Galanthaminone

[Cross-references]
CAS: 510-77-0
PubChem: 10727
ChEBI: 7487
KNApSAcK: C00001578
J-GLOBAL: J34.308K
